Defect of Embryogenesis leads to Reproductive failure
Key event relationship 1383, AOP-Wiki
Upstream event: Defect of Embryogenesis
Downstream event: Reproductive failure

Part of:
- Activation of c-Jun N-terminal kinase (JNK) and Forkhead box O (FOXO) and reduction of WNT pathways leading to reproductive failure: Integrated multi-OMICS approach for AOP building (AOP 210)